Celsr1 (MGI:MGI:1100883)
GO-CAM causal activity model. Organism: Mus musculus.

Annotated activities:
- Celsr1 acts causally upstream of or within hair follicle development (results in development of hair follicle) [mutant phenotype: PMID 18849982]
- Celsr1 acts causally upstream of or within anterior/posterior pattern specification (occurs in hair follicle) [mutant phenotype: PMID 18849982]
- Celsr1 acts causally upstream of or within neuron migration (occurs in hindbrain; results in movement of motor neuron) [mutant phenotype: PMID 20631168]
- Celsr1 acts causally upstream of or within locomotory behavior [mutant phenotype: PMID 10932191]
- Celsr1 acts causally upstream of or within protein localization involved in establishment of planar polarity (occurs in keratinocyte; primary input Fzd6) [direct assay: PMID 18849982]
- Celsr1 acts causally upstream of or within inner ear morphogenesis [mutant phenotype: PMID 12842012]
- Celsr1 acts causally upstream of or within lateral sprouting involved in lung morphogenesis (occurs in lung) [mutant phenotype: PMID 20223754]
- Celsr1 acts causally upstream of or within wound healing (occurs in epidermis) [genetic interaction: PMID 20643356]
- Celsr1 acts causally upstream of or within establishment of planar polarity of embryonic epithelium (occurs in inner ear) [mutant phenotype: PMID 12842012]
- Celsr1 acts causally upstream of or within neural tube closure [genetic interaction: PMID 17229766]
- Celsr1 acts causally upstream of or within apical protein localization (occurs in cochlear outer hair cell; occurs in organ of Corti; primary input Vangl2) [mutant phenotype: PMID 16687519]
- Celsr1 acts causally upstream of or within Wnt signaling pathway, planar cell polarity pathway (part of neural tube closure; occurs in central nervous system) [genetic interaction: PMID 20704721]
- Celsr1 acts causally upstream of or within planar dichotomous subdivision of terminal units involved in lung branching morphogenesis [mutant phenotype: PMID 20223754]
- Celsr1 acts causally upstream of or within regulation of actin cytoskeleton organization [mutant phenotype: PMID 20223754]
- Celsr1 acts causally upstream of or within establishment of body hair planar orientation [mutant phenotype: PMID 18849982, PMID 19357712]
- Celsr1 acts causally upstream of or within anterior/posterior pattern specification (occurs in hair) [mutant phenotype: PMID 19357712]
- Celsr1 acts causally upstream of or within Rho protein signal transduction (occurs in lung) [mutant phenotype: PMID 20223754]
- Celsr1 acts causally upstream of or within orthogonal dichotomous subdivision of terminal units involved in lung branching morphogenesis [mutant phenotype: PMID 20223754]
- Celsr1 has protein binding; input Vangl2 [physical interaction: PMID 18849982]
Other statements:
- Celsr1 (located in membrane (part of embryo)) [direct assay: PMID 20353824]